Organism: Mus musculus

Ligands in cell-cell communication lists:
Igf1 (Insulin-like growth factor 1): listed by NicheNet v1; predicted
Inhbb (Inhibin beta B chain): listed by NicheNet v1; predicted

Receptor: Igsf1
Protein name: Immunoglobulin superfamily member 1